EC 2.4.1.15: alpha,alpha-trehalose-phosphate synthase (UDP-forming) (BRENDA) (part 3 of 6)

Protein in Mycolicibacterium smegmatis: studied in [Pan 1978, Elbein 1974, Lapp 1971, Pan 1996, De Smet 2000]
Substrates and products in Mycolicibacterium smegmatis: UDPglucose + glucose 6-phosphate -> trehalose 6-phosphate + UDP [Pan 1978, Elbein 1974, Lapp 1971, Pan 1996, De Smet 2000]; ADP-alpha-D-glucose + D-glucose 6-phosphate -> ADP + alpha,alpha-trehalose 6-phosphate [Lapp 1971]; CDP-glucose + D-glucose 6-phosphate -> trehalose 6-phosphate + CDP [Lapp 1971]; dTDP-glucose + glucose 6-phosphate -> trehalose 6-phosphate + dTDP [Lapp 1971]; GDP-glucose + D-glucose 6-phosphate -> trehalose 6-phosphate + GDP [Lapp 1971, Pan 1996]
Metals and ions in Mycolicibacterium smegmatis: Cd2+ (activation) [Lapp 1971]; Co2+ (activation) [Lapp 1971]; Fe2+ (activation) [Lapp 1971]; K+ (strongly stimulates) [Lapp 1971]; Mg2+ (activation) [Lapp 1971]; Ni2+ (activation) [Lapp 1971]; Zn2+ (activation) [Lapp 1971]
Activators (+) in Mycolicibacterium smegmatis: heparin (activation) [Pan 1978, Elbein 1974]; Triton X-100 (activation) [Pan 1978]; Tween 80 (activation) [Pan 1978]; chondroitin sulfate (activation) [Elbein 1974, Lapp 1971]; chondroitin sulfate (chondroitin 4-sulfate, chondroitin 6-sulfate) [Elbein 1974]; dermatan sulfate (activation) [Elbein 1974]; gamma-Carragenan (activation) [Elbein 1974]; heparan sulfate (activation) [Elbein 1974]; Polynucleotides (activation) [Elbein 1974]; heparin [Lapp 1971]; when pyrimidine sugar nucleotides are used as substrates, there is an almost absolute requirement for a high molecular weight polyanion for activity. When the purine sugar nucleotides are used as substrates fairly good enzymatic activity is observed in absence of a polyanion, this activity increases 2 to 4fold in the presence of optimum concentrations of polyanion. Activation by the polyanion is inhibited by high salt concentrations as well as by high concentrations of mononucleoside phosphates [Lapp 1971]; Polyanions (activation) [Lapp 1971]; RNA (various RNA, particularly that isolated from Mycobacterium smegmatis chondroitin sulfate, activate) [Lapp 1971]
Inhibitors (-) in Mycolicibacterium smegmatis: (NH4)2SO4 (1 mM) [Pan 1978]; deoxycholate [Pan 1978]; NaCl (25 mM or higher) [Pan 1978]; phosphate (0.1 M) [Pan 1978]; SDS [Pan 1978]; Poly-D-lysine [Elbein 1974]; Poly-DL-lysine [Elbein 1974]; Poly-DL-ornithine [Elbein 1974]; Poly-L-ornithine [Elbein 1974]; GDPglucose (noncompetitive to UDPglucose) [Lapp 1971]; Mycoribin [Lapp 1971]; UDPglucose (competitive to GDPglucose) [Lapp 1971]; cathomycin (competitive inhibition, inhibits reaction with either UDPglucose or GDPglucose as glucosyl donor. Preincubation with heparin prevents inhibition. 0.05 mg/ml-0.2 mg/ml: 50% inhibition) [Pan 1996]; circulin (noncompetitive inhibition, inhibits reaction with either UDPglucose or GDPglucose as glucosyl donor. Preincubation with heparin prevents inhibition. 0.05 mg/ml-0.2 mg/ml: 50% inhibition) [Pan 1996]; Diumycin (competitive inhibition, inhibits reaction with either UDPglucose or GDPglucose as glucosyl donor. Preincubation with heparin prevents inhibition. 0.05 mg/ml: 50% inhibition) [Pan 1996]; Moenomycin (competitive inhibition, inhibits reaction with either UDPglucose or GDPglucose as glucosyl donor. Preincubation with heparin prevents inhibition. Preincubation with heparin prevents inhibition. 0.05 mg/ml: 50% inhibition) [Pan 1996]
KM in Mycolicibacterium smegmatis: 1 mM for glucose 6-phosphate (reaction with GDPglucose) [Pan 1978]; 1.2 mM for glucose 6-phosphate (reaction with UDPglucose) [Pan 1978]; 1.6 mM for UDPglucose [Pan 1978]; 2 mM for glucose 6-phosphate (GDPglucose) [Pan 1978]; 0.04 mM for UDPglucose (in presence of optimal concentration of a polyanion) [Lapp 1971]; 1 mM for GDPglucose (in absence or presence of a polyanion) [Lapp 1971]
Specific activity in Mycolicibacterium smegmatis: 4.8 µmol/min/mg (activity with UDPglucose) [Lapp 1971]; 24.2 µmol/min/mg (activity with GDPglucose) [Lapp 1971]
Subunits in Mycolicibacterium smegmatis: x * 45000, aggregation to dimer or oligomer, SDS-PAGE [Pan 1978]
Molecular weight in Mycolicibacterium smegmatis: 45000 Da (gel filtration) [Pan 1978]
pH optimum in Mycolicibacterium smegmatis: 7 [Lapp 1971]

Protein in Escherichia coli: studied in [Giaever 1988, Seo 2000, Gibson 2002a, Jang 2003, Gibson 2004, Kaasen 1994]; gene otsA [Chen 2004]; otsA (P31677) [Gibson 2002b]; A0A376VH75 [Wang 2019a]
Reaction and mechanism in Escherichia coli: UDP-alpha-D-glucose + D-glucose 6-phosphate = UDP + alpha,alpha-trehalose 6-phosphate (reaction mechanism) [Gibson 2004]
Natural substrates and products in Escherichia coli: UDPglucose + glucose 6-phosphate -> trehalose 6-phosphate + UDP (enzyme is osmotically inducible, mutants which are defective in the synthesis of the synthase have an impaired osmotic tolerance in glucose-mineral medium) [Giaever 1988]; UDPglucose + glucose 6-phosphate -> trehalose 6-phosphate + UDP [Gibson 2002a]; trehalose acts as a global protectant against abiotic stress, accumulation of trehalose leads to increased salt, drought, and cold resistance in plants [Jang 2003]; UDP-alpha-D-glucose + D-glucose 6-phosphate -> UDP + alpha,alpha-trehalose 6-phosphate (step in trehalose biosynthesis) [Gibson 2004, Chen 2004]; trehalose is able to protect the integrity of the cells against a variety of environmental stresses such as desiccation, dehydration, heat, cold, and oxidation, probably via reduction of protein denaturation through protein-trehalose interactions [Chen 2004]; UDP-alpha-D-glucose + D-glucose 6-phosphate -> UDP + alpha,alpha-trehalose 6-phosphate [Gibson 2002b, Kaasen 1994, Wang 2019a]
Substrates and products in Escherichia coli: UDPglucose + glucose 6-phosphate -> trehalose 6-phosphate + UDP [Giaever 1988, Seo 2000]; donor subsite interactions, enzyme-substrate binding conformation, the N-terminal loop, residues 9-22, is responsible for the more relaxed coformation of the binary enzyme-UDP-sugar complex, overview [Gibson 2004]; UDP-alpha-D-glucose + D-glucose 6-phosphate -> UDP + alpha,alpha-trehalose 6-phosphate (with retention of the anomeric configuration of the UDP-sugar donor, reaction stereochemistry) [Gibson 2004]; UDP-alpha-D-glucose + D-glucose 6-phosphate -> UDP + alpha,alpha-trehalose 6-phosphate [Chen 2004]
KM in Escherichia coli: bifunctional fusion enzyme of trehalose-6-phosphate synthetase and trehalose-6-phosphate phosphatase [Seo 2000]; 3.7 mM for glucose-6-phosphate [Seo 2000]; 5.1 mM for UDPglucose (bifunctional fusion enzyme of trehalose-6-phosphate synthetase and trehalose-6-phosphate phosphatase) [Seo 2000]; 7.5 mM for glucose 6-phosphate (bifunctional fusion enzyme of trehalose-6-phosphate synthetase and trehalose-6-phosphate phosphatase) [Seo 2000]; 8.6 mM for UDPglucose [Seo 2000]
kcat in Escherichia coli: bifunctional fusion enzyme of trehalose-6-phosphate synthetase and trehalose-6-phosphate phosphatase [Seo 2000]; 3.2 s-1 for glucose 6-phosphate (bifunctional fusion enzyme of trehalose-6-phosphate synthetase and trehalose-6-phosphate phosphatase) [Seo 2000]; 3.6 s-1 for UDPglucose (bifunctional fusion enzyme of trehalose-6-phosphate synthetase and trehalose-6-phosphate phosphatase) [Seo 2000]; 6.7 s-1 for glucose 6-phosphate [Seo 2000]; 7.3 s-1 for UDPglucose [Seo 2000]
Variants in Escherichia coli: construction of transgenic Oryza sativa plants expressing the catalytically active enzyme as a fusion protein with trehalose-6-phosphate phosphatase of Escherichia coli under control of the ubiquitin promotor from Zea mays, the transgenic plants produce high levels of trehalose in seeds and leaves, carbohydrate profile of seeds, but not of leaves, is altered, plants show no growth inhibition or altered phenotype [Jang 2003]; construction of transgenic Oryza sativa plants expressing the catalytically active enzyme as a fusion protein with trehalose-6-phosphate phosphatase of Escherichia coli under control of the ubiquitin promotor from Zea mays, the transgenic plants produce high levels of trehalose in seeds and leaves, carbohydrate profile of seeds, but not of leaves, is altered, plants show no growth inhibition or altered phenotype, expression in human fibroblasts renders the cells less sensitive to drought compared to wild-type cells [Chen 2004]
Subunits in Escherichia coli: two domain enzyme [Gibson 2004]; x * 53500, SDS-PAGE [Kaasen 1994]; x * 53600, calculated from amino acid sequence [Kaasen 1994]
Molecular weight in Escherichia coli: 54000 Da (MALDI-TOF MS analysis) [Gibson 2002a]
Temperature optimum in Escherichia coli: 30-40 °C (bifunctional fusion enzyme of trehalose-6-phosphate synthetase and trehalose-6-phosphate phosphatase) [Seo 2000]
Crystal structure in Escherichia coli: purified recombinant enzyme complexed with either substrate UDP-glucose or the inactive substrate analogue UDP-2-deoxy-2-fluoroglucose, hanging drop vapour diffusion method, 100 nl droplets of 10 mg/ml protein in 20 mM Tris-HCl, pH 8.0, and 200 mM NaCl, with either 25 mM UDP-glucose and 50 mM 1-deoxy-glucose 6-phosphate or 25 mM UDP-2-deoxy-2-fluoroglucose and 20 mM glucose 6-phosphate, precipitant solution: 30% w/v PEG 4000, 200 mM ammonium acetate, 100 mM Tris-HCl, pH 8.0, 36 h, 25% ethylene glycol as cryoprotectant, X-ray diffraction structure determination and analysis at 2.0 A resolution [Gibson 2004]; in complex with UDP and D-glucose 6-phosphate, using 14% (w/v) PEG 4000, 0.15 M NaOAc, 0.1 M imidazole buffer (pH 7.5), and 200 mM NaCl [Gibson 2002b]; apoenzyme, sitting drop vapor diffusion method, using 0.1 M Tris, pH 8.5, and 25% (w/v) PEG3350 [Wang 2019a]
Cloning in Escherichia coli: construction of a bifunctional fusion enzyme of trehalose-6-phosphate synthetase and trehalose-6-phosphate phosphatase and expression in Escherichia coli [Seo 2000]; pET-based system in BL21 cells [Gibson 2002a]; functional expression of the enzyme as a fusion protein with Escherichia coli trehalose-6-phosphate phosphatase in transgenic Oryza sativa plants [Jang 2003]; functional expression of the enzyme as a fusion protein with Escherichia coli trehalose-6-phosphate phosphatase in transgenic Oryza sativa plants, expression in human fibroblasts [Chen 2004]; expressed in Escherichia coli B834(DE3) cells [Gibson 2002b]; expressed in Escherichia coli BL21(DE3) cells [Kaasen 1994]; expressed in Escherichia coli BL21 (DE3) cells [Wang 2019a]
Purification in Escherichia coli: bifunctional fusion enzyme of trehalose-6-phosphate synthetase and trehalose-6-phosphate phosphatase [Seo 2000]; nickel chelating bead chromatography and Superdex S200 gel filtration [Wang 2019a]
Names used in Escherichia coli: T-6-P [Jang 2003]; trehalose-6-phosphate synthase [Jang 2003, Gibson 2004, Chen 2004, Kaasen 1994, Wang 2019a]; OtsA [Gibson 2004, Gibson 2002b, Kaasen 1994, Wang 2019a]; TPS1 [Chen 2004]; T6P synthase [Wang 2019a]; TPS [Wang 2019a]; UDP-glucose:D-glucose-6-phosphate 1-alpha-D-glucosyltransferase [Wang 2019a]

Protein in Selaginella lepidophylla: studied in [Valenzuela-Soto 2004]; Hook. and Grev. Spring [Conlin 2007]
Natural substrates and products in Selaginella lepidophylla: UDP-alpha-D-glucose + D-glucose 6-phosphate -> UDP + alpha,alpha-trehalose 6-phosphate (step in trehalose biosynthesis) [Valenzuela-Soto 2004]
Substrates and products in Selaginella lepidophylla: substrate specificity, no activity with trehalose, maltose, or fructose as acceptor substrates [Valenzuela-Soto 2004]; UDP-alpha-D-glucose + D-glucose 6-phosphate -> UDP + alpha,alpha-trehalose 6-phosphate (the enzyme is highly specific for UDP-glucose and D-glucose 6-phosphate) [Valenzuela-Soto 2004]; UDP-glucose + D-fructose 6-phosphate -> UDP + ? (16% of the activity with D-glucose 6-phosphate) [Valenzuela-Soto 2004]; UDP-glucose + D-galactose -> UDP + ? (17% of the activity with D-glucose 6-phosphate) [Valenzuela-Soto 2004]; UDP-glucose + D-glucose -> UDP + ? (28% of the activity with D-glucose 6-phosphate) [Valenzuela-Soto 2004]; UDP-glucose + lactose -> UDP + ? (10% of the activity with D-glucose 6-phosphate) [Valenzuela-Soto 2004]; UDP-glucose + sucrose -> UDP + ? (19% of the activity with D-glucose 6-phosphate) [Valenzuela-Soto 2004]; UDP-alpha-D-glucose + D-glucose 6-phosphate -> UDP + alpha,alpha-trehalose 6-phosphate [Conlin 2007]
Metals and ions in Selaginella lepidophylla: Ca2+ (activates at physiological concentrations) [Valenzuela-Soto 2004]; K+ (activates maximal at 50 mM by 176%, 160% at 400 mM) [Valenzuela-Soto 2004]; Mg2+ (activates at low concentration up to 5 mM) [Valenzuela-Soto 2004]; no effect by Na+ [Valenzuela-Soto 2004]
Activators (+) in Selaginella lepidophylla: D-fructose [Valenzuela-Soto 2004]; D-fructose 6-phosphate [Valenzuela-Soto 2004]; D-glucose [Valenzuela-Soto 2004]; no effect by sucrose and trehalose up tp 0.4 M [Valenzuela-Soto 2004]
Inhibitors (-) in Selaginella lepidophylla: no effect by sucrose and trehalose up to 0.4 M, no substrate and product inhibition [Valenzuela-Soto 2004]; proline [Valenzuela-Soto 2004]
Specific activity in Selaginella lepidophylla: 7.05 µmol/min/mg (purified enzyme) [Valenzuela-Soto 2004]
Source tissue in Selaginella lepidophylla: plant [Valenzuela-Soto 2004]
Post-translational modification in Selaginella lepidophylla: no glycoprotein [Valenzuela-Soto 2004]
Subunits in Selaginella lepidophylla: tetramer (4 * 115000, SDS-PAGE) [Valenzuela-Soto 2004]
Molecular weight in Selaginella lepidophylla: 3 aggregation forms of 230, 440, and 660 kDa contain polypeptides of 50, 67, and 115 kDa polypeptides, only the 440 kDa form is catalytically active, native PAGE [Valenzuela-Soto 2004]; 115000 Da (4 * 115000, SDS-PAGE) [Valenzuela-Soto 2004]; 440000 Da (native PAGE) [Valenzuela-Soto 2004]
pH optimum in Selaginella lepidophylla: 7 [Valenzuela-Soto 2004]
Temperature optimum in Selaginella lepidophylla: 35 °C (assay at) [Valenzuela-Soto 2004]
pI in Selaginella lepidophylla: 4.55 (115 kDa enzyme polypeptide, isoelectric focusing) [Valenzuela-Soto 2004]; 4.69 (67 kDa enzyme polypeptide, isoelectric focusing) [Valenzuela-Soto 2004]; 4.83 (50 kDa enzyme polypeptide, isoelectric focusing) [Valenzuela-Soto 2004]
pH stability in Selaginella lepidophylla: 5-10 (stable) [Valenzuela-Soto 2004]; the three fractions (aggregates of trehalose 6-phosphate synthase) elute from ion exchange chromatography are stable in a pH 511 range [Conlin 2007]
Purification in Selaginella lepidophylla: native enzyme 50fold by ammonium sulfate fractionation, gel filtration, and nickel-resin affinity chromatography [Valenzuela-Soto 2004]; separation of three aggregates of trehalose 6-phosphate synthase (molecular weights of 624000 Da, 224000 Da and 107000 Da) by gel filtration and ion exchange chromatography [Conlin 2007]
Names used in Selaginella lepidophylla: TPS [Valenzuela-Soto 2004]; trehalose 6-phosphate synthase [Valenzuela-Soto 2004]

Protein in Cyberlindnera jadinii: studied in [Sengupta 2011]
Natural substrates and products in Cyberlindnera jadinii: UDP-alpha-D-glucose + D-glucose 6-phosphate -> UDP + alpha,alpha-trehalose 6-phosphate [Sengupta 2011]
Substrates and products in Cyberlindnera jadinii: ADP-alpha-D-glucose + D-glucose 6-phosphate -> ADP + alpha,alpha-trehalose 6-phosphate (ADP-glucose is the best donor substrate) [Sengupta 2011]; GDP-alpha-D-glucose + D-glucose 6-phosphate -> GDP + alpha,alpha-trehalose 6-phosphate (cf. EC 2.4.1.36) [Sengupta 2011]; ADP-gucose is the best donor substrate, and displays highest activity of 4.23 U/mg, followed by UDPG with 2.016 U/mg and GDPG with 1.609 U/mg. TDPG displays activity of 0.95 U/mg [Sengupta 2011]; TDP-alpha-D-glucose + D-glucose 6-phosphate -> TDP + alpha,alpha-trehalose 6-phosphate [Sengupta 2011]
Metals and ions in Cyberlindnera jadinii: Cu2+ (activates 33% at 5 mM) [Sengupta 2011]; Mg2+ (2.5fold activation at 5 mM, best at 70 mM) [Sengupta 2011]; Mn2+ (best divalent cation, 2.6fold activation at 5 mM, best at 70 mM) [Sengupta 2011]; no or poor effects by CoCl2, CaCl2, BaCl2, and FeSO4 [Sengupta 2011]; Zn2+ (2.2fold activation at 5 mM) [Sengupta 2011]
Activators (+) in Cyberlindnera jadinii: CDTA [Sengupta 2011]; chondroitin sulfate (polyanions heparin and chondroitin sulfate stimulate TPS activity with different glucosyl donors) [Sengupta 2011]; EGTA [Sengupta 2011]; heparin (polyanions heparin and chondroitin sulfate stimulate TPS activity with different glucosyl donors) [Sengupta 2011]; iodoacetamide (activates 39% at 1 mM) [Sengupta 2011]; iodoacetic acid (activates 47.5% at 1 mM) [Sengupta 2011]; dependence on polyanion concentrations for optimum TPS activity, overview [Sengupta 2011]; RNA [Sengupta 2011]
Inhibitors (-) in Cyberlindnera jadinii: Ag+ (45% inhibition at 5 mM) [Sengupta 2011]; Cd2+ (slightly inhibitory) [Sengupta 2011]; Fe2+ (slightly inhibitory) [Sengupta 2011]; N-ethylmaleimide (68% inhibition at 1 mM) [Sengupta 2011]
Specific activity in Cyberlindnera jadinii: TPS activity is maximally at pH 8.5 with 2.11 U/mg, followed by 2.01 U/mg at pH 9.0, 1.93 U/mg at pH 9.5, and 1.21 U/mg at pH 10.5, but only 0.31 U/mg at pH 4.5 [Sengupta 2011]; 0.096 µmol/min/mg (crude enzyme, pH 8.5, 37°C) [Sengupta 2011]; 2.03 µmol/min/mg (purified native enzyme, pH 8.5, 37°C) [Sengupta 2011]
Function in Cyberlindnera jadinii: trehalose-6-phosphate synthase and trehalose-6-phosphate phosphatase form a complex [Sengupta 2011]
Subunits in Cyberlindnera jadinii: x * 60000, SDS-PAGE [Sengupta 2011]
Molecular weight in Cyberlindnera jadinii: 60000 Da (x * 60000, SDS-PAGE) [Sengupta 2011]
pH optimum in Cyberlindnera jadinii: 8.5 [Sengupta 2011]
pH range in Cyberlindnera jadinii: 4.5-10.5 (TPS activity is maximally at pH 8.5 with 2.11 U/mg, followed by 2.01 U/mg at pH 9.0, 1.93 U/mg at pH 9.5, and 1.21 U/mg at pH 10.5, but only 0.31 U/mg at pH 4.5) [Sengupta 2011]
Temperature optimum in Cyberlindnera jadinii: 37 °C [Sengupta 2011]
Purification in Cyberlindnera jadinii: native enzyme 22.1fold to homogeneity by several gel filtration steps [Sengupta 2011]
Names used in Cyberlindnera jadinii: TPS [Sengupta 2011]; trehalose-6-phosphate synthase [Sengupta 2011]

Protein in Pleurotus tuoliensis: previously named Pleurotus eryngii var. tuoliensis [Wu 2018]
Natural substrates and products in Pleurotus tuoliensis: UDP-alpha-D-glucose + D-glucose 6-phosphate -> UDP + alpha,alpha-trehalose 6-phosphate [Wu 2018]
Substrates and products in Pleurotus tuoliensis: GDP-alpha-D-glucose and ADP-alpha-D-glucose give little enzyme activity. Glucosamine 6-phosphate and fructose 6-phosphate have almost no enzyme activity, while mannose 6-phosphate exhibits little activity [Wu 2018]
Metals and ions in Pleurotus tuoliensis: Ag+ (222.51% activity at 12.5 mM) [Wu 2018]; Co2+ (1922.04% activity at 12.5 mM) [Wu 2018]; Cu2+ (124.68% activity at 12.5 mM) [Wu 2018]; Fe2+ (161.13% activity at 12.5 mM) [Wu 2018]; K+ (287.73% activity at 12.5 mM) [Wu 2018]; Mg2+ (most appropriate cation to activate enzyme activity as it increases the activity by 7851fold at 12.5 mM) [Wu 2018]; Mn2+ (475.71% activity at 12.5 mM) [Wu 2018]; Ni2+ (402.82% activity at 12.5 mM) [Wu 2018]; Zn2+ (163.05% activity at 12.5 mM) [Wu 2018]
Activators (+) in Pleurotus tuoliensis: chondroitin sulfate (maximum activity at 0.0002 mg chondroitin sulfate) [Wu 2018]; heparin (maximum activity at 0.0001 mg heparin) [Wu 2018]
Inhibitors (-) in Pleurotus tuoliensis: Ca2+ (40.28% residual activity at 12.5 mM) [Wu 2018]; Cd2+ (40.28% residual activity at 12.5 mM) [Wu 2018]; CDTA (0.08% residual activity at 2.5 mM) [Wu 2018]; Citric acid (3.55% residual activity at 2.5 mM) [Wu 2018]; EDTA (0.43% residual activity at 2.5 mM) [Wu 2018]; EGTA (0.22% residual activity at 2.5 mM) [Wu 2018]; Fe3+ (34.53% residual activity at 12.5 mM) [Wu 2018]; Li+ (36.45% residual activity at 12.5 mM) [Wu 2018]; Na+ (21.1% residual activity at 12.5 mM) [Wu 2018]; Sodium citrate (93.98% residual activity at 2.5 mM) [Wu 2018]
Expression in Pleurotus tuoliensis: up-regulated (enzyme expression increases 24-48 h after heat treatment (37°C)) [Wu 2018]
Subunits in Pleurotus tuoliensis: x * 60000, SDS-PAGE [Wu 2018]
pH optimum in Pleurotus tuoliensis: 7 [Wu 2018]
pH range in Pleurotus tuoliensis: 7-9 (more than 50% activity exists at pH 7.0-9.0 in Tris/HCl buffer) [Wu 2018]
Temperature optimum in Pleurotus tuoliensis: 30 °C [Wu 2018]
Temperature range in Pleurotus tuoliensis: 20-40 °C (more than 59% activity between 20 and 40°C, the enzyme activity declines abruptly as the temperature climbed to 50°C and keeps constantly around 10% of the maximum until 90°C) [Wu 2018]
Cloning in Pleurotus tuoliensis: expressed in Escherichia coli BL21(DE3) cells [Wu 2018]
Purification in Pleurotus tuoliensis: Ni-NTA agarose column chromatography [Wu 2018]
Names used in Pleurotus tuoliensis: TPS [Wu 2018]; trehalose-6-phosphate synthase [Wu 2018]

Protein in Thermus thermophilus: otsA (Q7WUI7) (gene otsA) [Silva 2005]
Natural substrates and products in Thermus thermophilus: UDP-alpha-D-glucose + D-glucose 6-phosphate -> UDP + alpha,alpha-trehalose 6-phosphate (first step in one of 2 existing trehalose biosynthesis pathways, plays a role in osmoadaptation) [Silva 2005]
Substrates and products in Thermus thermophilus: ADP-alpha-D-glucose + D-glucose 6-phosphate -> ADP + alpha,alpha-trehalose 6-phosphate (less effective than UDP-glucose) [Silva 2005]; GDP-alpha-D-glucose + D-glucose 6-phosphate -> GDP + alpha,alpha-trehalose 6-phosphate (much less effective than UDP-glucose) [Silva 2005]; donor substrate specificity in descending order: UDP-glucose, TDP-glucose, ADP-glucose, GDP-glucose, no activity with mannose-6-phosphate, fructose 6-phosphate, or glucose 1,6-diphosphate as acceptors [Silva 2005]; TDP-alpha-D-glucose + D-glucose 6-phosphate -> TDP + alpha,alpha-trehalose 6-phosphate (less effective than UDP-glucose) [Silva 2005]; UDP-alpha-D-glucose + D-glucose 6-phosphate -> UDP + alpha,alpha-trehalose 6-phosphate (best substrates, absolutely specific for D-glucose 6-phosphate) [Silva 2005]
Metals and ions in Thermus thermophilus: Co2+ (stimulates) [Silva 2005]; Mg2+ (stimulates) [Silva 2005]; no requirement for divalent cations for activity [Silva 2005]
KM in Thermus thermophilus: 0.5 mM for UDP-glucose (recombinant enzyme, pH 7.0, 80°C, in presence of Mg2+) [Silva 2005]; 0.8 mM for D-glucose 6-phosphate (recombinant enzyme, pH 7.0, 80°C, in presence of Mg2+) [Silva 2005]
Specific activity in Thermus thermophilus: 20.6 µmol/min/mg (purified recombinant enzyme, substrates GDP-glucose and D-glucose 6-phosphate) [Silva 2005]; 95 µmol/min/mg (purified recombinant enzyme, substrates ADP-glucose and D-glucose 6-phosphate) [Silva 2005]; 106.7 µmol/min/mg (purified recombinant enzyme, substrates TDP-glucose and D-glucose 6-phosphate) [Silva 2005]; 149.6 µmol/min/mg (purified recombinant enzyme, substrates UDP-glucose and D-glucose 6-phosphate) [Silva 2005]
Subunits in Thermus thermophilus: x * 52000, recombinant enzyme, SDS-PAGE [Silva 2005]
Molecular weight in Thermus thermophilus: 52000 Da (x * 52000, recombinant enzyme, SDS-PAGE) [Silva 2005]
pH optimum in Thermus thermophilus: 6 [Silva 2005]
Temperature optimum in Thermus thermophilus: 98 °C [Silva 2005]
Temperature range in Thermus thermophilus: 40-100 °C (about half-maximal activity at 40°C, 80% of maximal activity at 100°C, inactive at 30°C) [Silva 2005]
Thermal stability in Thermus thermophilus: 80 °C (half-life: 193 min) [Silva 2005]; 90 °C (half-life: 54 min) [Silva 2005]; 100 °C (half-life: 31 min) [Silva 2005]
Cloning in Thermus thermophilus: gene otsA, cloned from genetic library, DNA and amino acid sequence determination and analysis, overexpression in Escherichia coli strain BL21 [Silva 2005]
Purification in Thermus thermophilus: recombinant enzyme from Escherichia coli [Silva 2005]
Names used in Thermus thermophilus: TPS [Silva 2005]; trehalose-6-phosphate synthase [Silva 2005]

Protein in Propionibacterium freudenreichii: studied in [Cardoso 2007]
Natural substrates and products in Propionibacterium freudenreichii: the trehalose-6-phosphate synthase/phosphatase (OtsAOtsB) pathway plays an important role in the synthesis of trehalose in response to stress [Cardoso 2007]
Substrates and products in Propionibacterium freudenreichii: ADP-alpha-D-glucose + D-glucose 6-phosphate -> ADP + alpha,alpha-trehalose 6-phosphate (in crude extracts of Propionibacterium freudenreichii, OtsA is specific for ADP-glucose, in contrast to the pure recombinant OtsA, which uses UDP-glucose, GDP-glucose and TDP-glucose, in addition to ADP-glucose. The substrate specificity of OtsA in cell extracts is lost during purification, and the recombinant OtsA becomes specific to ADP-glucose upon incubation with a dialysed cell extract) [Cardoso 2007]; GDP-alpha-D-glucose + D-glucose 6-phosphate -> GDP + alpha,alpha-trehalose 6-phosphate (in crude extracts of Propionibacterium freudenreichii, OtsA is specific for ADP-glucose, in contrast to the pure recombinant OtsA, which uses UDP-glucose, GDP-glucose and TDP-glucose, in addition to ADP-glucose. The substrate specificity of OtsA in cell extracts is lost during purification, and the recombinant OtsA becomes specific to ADP-glucose upon incubation with a dialysed cell extract) [Cardoso 2007]; TDP-alpha-D-glucose + D-glucose 6-phosphate -> TDP + alpha,alpha-trehalose 6-phosphate (in crude extracts of Propionibacterium freudenreichii, OtsA is specific for ADP-glucose, in contrast to the pure recombinant OtsA, which uses UDP-glucose, GDP-glucose and TDP-glucose, in addition to ADP-glucose. The substrate specificity of OtsA in cell extracts is lost during purification, and the recombinant OtsA becomes specific to ADP-glucose upon incubation with a dialysed cell extract) [Cardoso 2007]; UDP-alpha-D-glucose + D-glucose 6-phosphate -> UDP + alpha,alpha-trehalose 6-phosphate (in crude extracts of Propionibacterium freudenreichii, OtsA is specific for ADP-glucose, in contrast to the pure recombinant OtsA, which uses UDP-glucose, GDP-glucose and TDP-glucose, in addition to ADP-glucose. The substrate specificity of OtsA in cell extracts is lost during purification, and the recombinant OtsA becomes specific to ADP-glucose upon incubation with a dialysed cell extract) [Cardoso 2007]
Metals and ions in Propionibacterium freudenreichii: KCl (upon an increase in the KCl concentration from 0 to 100 mM, the OtsA activity decreases by more than 40%, whereas it is not significantly affected when UDP or GDP-glucose is used as the substrate) [Cardoso 2007]; Mg2+ (10 mM, required for maximal activity) [Cardoso 2007]; NaCl (an increase in the concentration of NaCl from 0 to 100 mM leads to a decrease in the OtsA activity by more than 35% when ADP-glucose or TDP-glucose is the substrate. When UDP-glucose or GDP-glucose is used as substrate, the OtsA activity is increased by 1030%) [Cardoso 2007]
Activators (+) in Propionibacterium freudenreichii: heparin (activates) [Cardoso 2007]
Inhibitors (-) in Propionibacterium freudenreichii: Cu2+ [Cardoso 2007]; NaCl (an increase in the concentration of NaCl from 0 to 100 mM leads to a decrease in the OtsA activity by more than 35% when ADP-glucose or TDP-glucose is the substrate. When UDP-glucose or GDP-glucose is used as substrate, the OtsA activity is increased by 1030%) [Cardoso 2007]
KM in Propionibacterium freudenreichii: 0.3 mM for UDP-glucose (37°C, pH 5.5) [Cardoso 2007]; 0.4 mM for GDP-glucose (37°C, pH 5.5) [Cardoso 2007]; 0.6 mM for ADP-glucose (37°C, pH 5.5) [Cardoso 2007]; 2 mM for TDP-glucose (37°C, pH 5.5) [Cardoso 2007]; 3 mM for D-glucose 6-phosphate (37°C, pH 5.5, cosubstrate: UDP-glucose) [Cardoso 2007]; 4.2 mM for D-glucose 6-phosphate (37°C, pH 5.5, cosubstrate: ADP-glucose) [Cardoso 2007]; 5.3 mM for D-glucose 6-phosphate (37°C, pH 5.5, cosubstrate: TDP-glucose) [Cardoso 2007]; 7.1 mM for D-glucose 6-phosphate (37°C, pH 5.5, cosubstrate: GDP-glucose) [Cardoso 2007]
pH optimum in Propionibacterium freudenreichii: 5.3 (activity with ADP-glucose, UDP-glucose and TDP-glucose) [Cardoso 2007]; 5.5 (activitry with GDP-glucose) [Cardoso 2007]
pH range in Propionibacterium freudenreichii: 5-6 (pH 5.0: about 85% of maximal activity, pH 6.0: about 50% of maximal activity) [Cardoso 2007]
Temperature optimum in Propionibacterium freudenreichii: 45 °C [Cardoso 2007]
Cloning in Propionibacterium freudenreichii: expression in Escherichia coli [Cardoso 2007]
Names used in Propionibacterium freudenreichii: OtsA [Cardoso 2007]

References:
[Pan 1978] Pan, Y.T.; Mitchell, M.; Elbein, A.D. Studies on the trehalose-phosphate synthase of Mycobacterium smegmatis: binding of heparin to the enzyme (1978), Arch. Biochem. Biophys., 186, 392-400.
[Elbein 1974] Elbein, A.D.; Mitchell, M. Effects of polyanions and polycations on the trehalose phosphate synthetase of Mycobacterium smegmatis (1974), Carbohydr. Res., 37, 223-238.
[Giaever 1988] Giaever, H.M.; Styrvold, O.; Kaasen, I.; Strom, A.R. Biochemical and genetic characterization of osmoregulatory trehalose synthesis in Escherichia coli (1988), J. Bacteriol., 170, 2841-2849.
[Lapp 1971] Lapp, D.; Patterson, B.W.; Elbein, A.D. Properties of a trehalose phosphate synthetase from Mycobacterium smegmatis (1971), J. Biol. Chem., 246, 4567-4579.
[Pan 1996] Pan, Y.T.; Elbein, A.D. Inhibition of the trehalose-P synthase of mycobacteria by various antibiotics (1996), Arch. Biochem. Biophys., 335, 258-266.
[Seo 2000] Seo, H.S.; Koo, Y.J.; Lim, J.Y.; Song, J.T.; Kim, C.H.; Kim, J.K.; Lee, J.S.; Choi, Y.D. Characterization of a bifunctional enzyme fusion of trehalose-6-phosphate synthetase and trehalose-6-phosphate phosphatase of Escherichia coli (2000), Appl. Environ. Microbiol., 66, 2484-2490.
[De Smet 2000] De Smet, K.A.L.; Weston, A.; Brown, I.N.; Young, D.B.; Robertson, B.D. Three pathways for trehalose biosynthesis in mycobacteria (2000), Microbiology, 146, 199-208.
[Gibson 2002a] Gibson, R.P.; Lloyd, R.M.; Charnock, S.J.; Davies, G.J. Characterization of Escherichia coli OtsA, a trehalose-6-phosphate synthase from glycosyltransferase family 20 (2002), Acta Crystallogr. Sect. D, 58, 349-351.
[Jang 2003] Jang, I.C.; Oh, S.J.; Seo, J.S.; Choi, W.B.; Song, S.I.; Kim, C.H.; Kim, Y.S.; Seo, H.S.; Choi, Y.D.; Nahm, B.H.; Kim, J.K. Expression of a bifunctional fusion of the Escherichia coli genes for trehalose-6-phosphate synthase and trehalose-6-phosphate phosphatase in transgenic rice plants increases trehalose accumulation and abiotic stress tolerance without stunting growth (2003), Plant Physiol., 131, 516-524.
[Valenzuela-Soto 2004] Valenzuela-Soto, E.M.; Marquez-Escalante, J.A.; Iturriaga, G.; Figueroa-Soto, C.G. Trehalose 6-phosphate synthase from Selaginella lepidophylla: purification and properties (2004), Biochem. Biophys. Res. Commun., 313, 314-319.
[Silva 2005] Silva, Z.; Alarico, S.; da Costa, M.S. Trehalose biosynthesis in Thermus thermophilus RQ-1: biochemical properties of the trehalose-6-phosphate synthase and trehalose-6-phosphate phosphatase (2005), Extremophiles, 9, 29-36.
[Gibson 2004] Gibson, R.P.; Tarling, C.A.; Roberts, S.; Withers, S.G.; Davies, G.J. The donor subsite of trehalose-6-phosphate synthase: binary complexes with UDP-glucose and UDP-2-deoxy-2-fluoro-glucose at 2 A resolution (2004), J. Biol. Chem., 279, 1950-1955.
[Chen 2004] Chen, Q.; Haddad, G.G. Role of trehalose phosphate synthase and trehalose during hypoxia: from flies to mammals (2004), J. Exp. Biol., 207, 3125-3129.
[Cardoso 2007] Cardoso, F.S.; Castro, R.F.; Borges, N.; Santos, H. Biochemical and genetic characterization of the pathways for trehalose metabolism in Propionibacterium freudenreichii, and their role in stress response (2007), Microbiology, 153, 270-280.
[Conlin 2007] Conlin, L.K.; Nelson, H.C. The natural osmolyte trehalose is a positive regulator of the heat-induced activity of yeast heat shock transcription factor (2007), Mol. Cell. Biol., 27, 1505-1515.
[Sengupta 2011] Sengupta, S.; Lahiri, S.; Banerjee, S.; Bashistha, B.; Ghosh, A.K. Arginine mediated purification of trehalose-6-phosphate synthase (TPS) from Candida utilis: its characterization and regulation (2011), Biochim. Biophys. Acta, 1810, 1346-1354.
[Gibson 2002b] Gibson, R.P.; Turkenburg, J.P.; Charnock, S.J.; Lloyd, R.; Davies, G.J. Insights into trehalose synthesis provided by the structure of the retaining glucosyltransferase OtsA (2002), Chem. Biol., 9, 1337-1346 .
[Kaasen 1994] Kaasen, I.; McDougall, J.; Strom, A.R. Analysis of the otsBA operon for osmoregulatory trehalose synthesis in Escherichia coli and homology of the OtsA and OtsB proteins to the yeast trehalose-6-phosphate synthase/phosphatase complex (1994), Gene, 145, 9-15 .
[Wang 2019a] Wang, S.; Zhao, Y.; Yi, L.; Shen, M.; Wang, C.; Zhang, X.; Yang, J.; Peng, Y.L.; Wang, D.; Liu, J. Crystal structures of Magnaporthe oryzae trehalose-6-phosphate synthase (MoTps1) suggest a model for catalytic process of Tps1 (2019), Biochem. J., 476, 3227-3240 .
[Wu 2018] Wu, X.; Hou, Z.; Huang, C.; Chen, Q.; Gao, W.; Zhang, J. Cloning, purification and characterization of trehalose-6-phosphate synthase from Pleurotus tuoliensis (2018), PeerJ, 6, e5230 .